MNXR136619: Exchange of 3- (4-Hydroxyphenyl)Lactate

Reaction: (2R)-2-hydroxy-3-(4-hydroxyphenyl)propanoate (MNXM988) [side 1] = (2R)-2-hydroxy-3-(4-hydroxyphenyl)propanoate (MNXM988) [side 2]
Mass and charge balanced. Transport between compartments.
Compounds:
- (2R)-2-hydroxy-3-(4-hydroxyphenyl)propanoate (MNXM988; chebi:10980), C9H9O4, charge -1, SMILES O=C([O-])[C@H](O)CC1=CC=C(O)C=C1

The same reaction in each source database:
- BiGG EX_34hpl_e (Exchange of 3- (4-Hydroxyphenyl)Lactate): 3  4 Hydroxyphenyl lactate C9H9O4 [model boundary] = 3  4 Hydroxyphenyl lactate C9H9O4 [extracellular]
- ModelSEED rxn11329 (rll_543): HPL [inside] = HPL [outside]
